vitamin K-epoxide cycle
Source: HumanCyc, through Pathway Commons. Organism: Homo sapiens.
These relations were computed from reaction records, so a cited paper may support only one of the underlying steps.

Relations between its molecules:
(S)-warfarin affects VKORC1 [PMID 3310547, 17164330].
GGCX catalyses a step that precedes the step catalysed by VKORC1L1 [PMID 646989, 2664828, 2738071, 3370190, 3932474, 4091996 and 23 more]; VKORC1 [PMID 646989, 2664828, 2738071, 3370190, 3932474, 4091996 and 24 more].
NQO1 catalyses a step that precedes the step catalysed by GGCX [PMID 178539, 9845520, 12475254].
VKORC1 catalyses a step that precedes the step catalysed by NQO1 [PMID 178539, 17164330]; VKORC1L1 [PMID 17164330, 21367861].
VKORC1L1 catalyses a step that precedes the step catalysed by GGCX [PMID 646989, 2664828, 2738071, 2788012, 3009023, 3370190 and 33 more]; NQO1 [PMID 178539, 21367861].
2,3-epoxyphylloquinone is consumed under control of VKORC1L1 [PMID 21367861]; VKORC1 [PMID 17164330].
carbon dioxide is consumed under control of GGCX [PMID 2664828, 2738071, 2788012, 3009023, 3461460, 3667614 and 15 more].
phyllohydroquinone is consumed under control of GGCX [PMID 9845520, 12475254].
2-methyl-3-(3,7,11,15-tetramethylhexadec-2-enyl)naphthalene-1,4-dione is consumed under control of NQO1 [PMID 178539]; VKORC1L1 [PMID 21367861].
2,3-epoxyphylloquinone is used to produce 2-methyl-3-(3,7,11,15-tetramethylhexadec-2-enyl)naphthalene-1,4-dione.
Each of carbon dioxide, phyllohydroquinone is used to produce 2,3-epoxyphylloquinone, Gla protein.
2-methyl-3-(3,7,11,15-tetramethylhexadec-2-enyl)naphthalene-1,4-dione is used to produce phyllohydroquinone.
GGCX controls production of 2,3-epoxyphylloquinone, Gla protein [PMID 9845520, 12475254].
NQO1 controls production of phyllohydroquinone [PMID 178539].
VKORC1 controls production of 2-methyl-3-(3,7,11,15-tetramethylhexadec-2-enyl)naphthalene-1,4-dione [PMID 17164330].
VKORC1L1 controls production of 2-methyl-3-(3,7,11,15-tetramethylhexadec-2-enyl)naphthalene-1,4-dione, phyllohydroquinone [PMID 21367861].
carbon dioxide reacts with phyllohydroquinone.

Genes (4): GGCX, NQO1, VKORC1, VKORC1L1
Small molecules (6): (S)-warfarin; 2,3-epoxyphylloquinone; 2-methyl-3-(3,7,11,15-tetramethylhexadec-2-enyl)naphthalene-1,4-dione; Gla protein; carbon dioxide; phyllohydroquinone